CHST9: pathway-derived functional interactions
Reactome functional interaction network. Organism: Homo sapiens.

- CHST9 acts on [catalysis] BCAN, BGN, CSPG4, CSPG5, DCN, NCAN, VCAN.